# RPS6 (ribosomal protein S6)

Organism: Homo sapiens
Source: OmniPath curated transcription factor targets

Targets, with the resources that list them (1):
- FGF21 (fibroblast growth factor 21): KEGG
